One subsystem of OptFlux repository model iAC560, a genome-scale metabolic model of Leishmania major strain Friedlin: 6 reactions and 6 genes.

- D Glucosamine 6 phosphate + H2O <-> D Fructose 6 phosphate + Ammonium in the glycosome. glucosamine-6-phosphate deaminase; glycosomal (EC 3.5.99.6), encoded by LmjF32.3260.
- D Fructose 6 phosphate + L Glutamine <-> D Glucosamine 6 phosphate + L Glutamate in the cytosol. glutamine-fructose-6-phosphate transaminase (EC 2.6.1.16), encoded by LmjF06.0950.
- Acetyl CoA + D Glucosamine 6 phosphate -> N Acetyl D glucosamine 6 phosphate + CoA + H in the cytosol. N-acetylglucosamine-6-phosphate synthase (EC 2.3.1.4), encoded by LmjF28.3005.
- N Acetyl D glucosamine 6 phosphate <-> N Acetyl D glucosamine 1 phosphate in the cytosol. phosphoacetylglucosamine mutase (EC 5.4.2.3), encoded by LmjF07.0805.
- N Acetyl D glucosamine 1 phosphate + H + UTP <-> Diphosphate + UDP N acetyl D glucosamine in the cytosol. UDP-N-acetylglucosamine diphosphorylase (EC 2.7.7.23), encoded by LmjF33.2520.
- N Acetyl D glucosamine 6 phosphate + H2O -> Acetate + D Glucosamine 6 phosphate in the cytosol. N-acetylglucosamine-6-phosphate deacetylase (EC 3.5.1.25), encoded by LmjF36.0040.

Subsystem: *Aminosugars metabolism